Complex: ESR2-NCOA7 complex
Species: Homo sapiens
Database: CORUM
Description: Formation of the ESR2-NCOA7 complex is enhanced by the estrogen receptor beta ligand estradiol (E2).
Synonyms: ESR2-ERAP140 complex
Functions: nucleus; response to estradiol; cellular response to hormone stimulus; positive regulation of DNA-templated transcription
Drugs: Using luciferase reporter gene experiments in HepG2 cells, it was shown that estradiol (E2) increases the activity of the ESR2-NCOA7 complex (PMID: 11971969).
Cell line: in vitro
Purification: two hybrid; luminiscence technology
Reference: PMID 11971969

Subunits (2):
- ESR2 (estrogen receptor 2): Estrogen receptor beta
- NCOA7 (nuclear receptor coactivator 7): Nuclear receptor coactivator 7
